MNXR107041: D-Ribitol-5-phosphate NAD 2-oxidoreductase

Reaction: D-ribitol 5-phosphate + NAD(+) = NADH + D-ribulose 5-phosphate + H(+)
Mass and charge balanced.
Compounds:
- D-ribitol 5-phosphate (MNXM1092921; chebi:57695), C5H11O8P, charge -2, SMILES O=P([O-])([O-])OC[C@@H](O)[C@@H](O)[C@@H](O)CO
- NAD(+) (MNXM8; chebi:57540), C21H26N7O14P2, charge -1, SMILES NC(=O)C1=CC=C[N+]([C@@H]2O[C@H](COP(=O)([O-])OP(=O)([O-])OC[C@H]3O[C@@H](N4C=NC5=C4N=CN=C5N)[C@H](O)[C@@H]3O)[C@@H](O)[C@H]2O)=C1
- NADH (MNXM10; chebi:57945), C21H27N7O14P2, charge -2, SMILES NC(=O)C1=CN([C@@H]2O[C@H](COP(=O)([O-])OP(=O)([O-])OC[C@H]3O[C@@H](N4C=NC5=C4N=CN=C5N)[C@H](O)[C@@H]3O)[C@@H](O)[C@H]2O)C=CC1
- D-ribulose 5-phosphate (MNXM145; chebi:58121), C5H9O8P, charge -2, SMILES O=C(CO)[C@H](O)[C@H](O)COP(=O)([O-])[O-]
- H(+) (MNXM1; mnx:PROTON), H, charge 1, SMILES [H+]
EC numbers: 1.1.1.137 (ribitol-5-phosphate 2-dehydrogenase)

The same reaction in each source database:
- BiGG DR1ORx (D-Ribitol-5-phosphate NAD 2-oxidoreductase): H+ + Nicotinamide adenine dinucleotide - reduced + D-Ribulose 5-phosphate = Nicotinamide adenine dinucleotide + D-ribitol 5-phosphate
- BiGG R5P2D2: 3 H+ + Nicotinamide adenine dinucleotide - reduced + D-Ribulose 5-phosphate = Nicotinamide adenine dinucleotide + D-ribitol 5-phosphate
- BiGG RIBDH (Ribitol-5-phosphate 1-dehydrogenase): Nicotinamide adenine dinucleotide + D-ribitol 5-phosphate = H+ + Nicotinamide adenine dinucleotide - reduced + D-Ribulose 5-phosphate
- KEGG R01524 (D-ribitol-5-phosphate:NAD+ 2-oxidoreductase): D-Ribitol 5-phosphate + NAD+ <=> D-Ribulose 5-phosphate + NADH + H+
- MetaCyc RXN-23384: D-ribitol 5-phosphate + NAD+ <=> D-ribulose 5-phosphate + NADH + H+
- Rhea 19925: D-ribitol 5-phosphate + NAD(+) = D-ribulose 5-phosphate + NADH + H(+)
- SABIO-RK 1693: NAD+ + D-Ribitol 5-phosphate = NADH + H+ + D-Ribulose 5-phosphate
- ModelSEED rxn01112 (D-Ribitol-5-phosphate:NAD+ 2-oxidoreductase; D-ribitol-5-phosphate:NAD(P)+ 2-oxidoreductase; R01524; dehydrogenase, ribitol 5-phosphate; ribitol-5-phosphate 2-dehydrogenase): NAD + Ribitol 5-phosphate = NADH + H+ + D-Ribulose5-phosphate
